# L-homocysteine hydrogen-sulfide-lyase (deaminating; 2-oxobutanoate-forming)
KEGG reaction R01283

Equation:
L-Homocysteine + H2O <=> Hydrogen sulfide + Ammonia + 2-Oxobutanoate

Compounds:
- H2O (C00001, H2O)
- Ammonia (C00014, NH3)
- 2-Oxobutanoate (C00109, C4H6O3)
- L-Homocysteine (C00155, C4H9NO2S)
- Hydrogen sulfide (C00283, H2S)

Substrate-product pairs:
- 2-Oxobutanoate / L-Homocysteine (RC00487)
- L-Homocysteine / Hydrogen sulfide (RC02814)

Pathways:
- Sulfur metabolism (map00920)
- Metabolic pathways (map01100)

Enzymes:
- homocysteine desulfhydrase (EC 4.4.1.2)

Orthologs:
- cystathionine gamma-lyase / homocysteine desulfhydrase (mccB, K17217)

Comment:
- multi-step reaction (see R08633+R08637)

Cross-references:
- RHEA: 14504
